Bright Side of Fusarium oxysporum: Secondary Metabolites Bioactivities and Industrial Relevance in Biotechnology and Nanotechnology
Bright Side of Fusarium oxysporum: Secondary Metabolites Bioactivities and Industrial Relevance in Biotechnology and Nanotechnology. Sabrin R. M. Ibrahim, et al. J Fungi (Basel). 2021 Nov;7(11):943. PMC8625159, SF1

Possible biosynthetic pathway for the formation of anthranilic acid derivatives [,,].

Possible Homo sapiens genes, matched automatically to the figure's text: INTS6, ABR, GNB1, PAFAH1B1, YWHAE, SF3B1, TET2, ASXL1, ADHFE1
